Possible Homo sapiens genes, matched automatically to the figure's text: NEDD8, SENP8, UCHL1, UCHL3, CAND1, RBX1, UBE2M, NAE1, UBE2F, DCUN1D1, CUL2, CUL1, CUL4A, CUL3, CUL4B, CUL5, CUL9, CUL7, CSN2, CSN3, C6

Caption: An overview of the neddylation and deneddylation pathway. NEDD8 is processed into its matured form through both ubiquitin C-terminal hydrolase isozyme (UCH) and Sentrin-specific protease 8 (SENP8) proteolytic cleavage. NEDD8 is passed through a “baton” mechanism, where NEDD8 is adenylated and activated in an adenosine triphosphate (ATP)-dependent mechanism by E1, which is a heterodimer of NEDD8-activating enzyme E1 regulatory subunit (NAE1) and ubiquitin-activating enzyme 3 (UBA3). NEDD8 binds specifically to UBA3 within E1. UBA3 binds both ubiquitin-conjugating enzyme (UBE) 2F (UBE2F) and ubiquitin-conjugating enzyme E2M (UBE2M) in E2 and transfers NEDD8 to both proteins. NEDD8 is finally attached to a substrate (i.e., cullins and non-neddylated proteins) by E3, which includes ring box 1 (RBX1), ring box 2 (RBX2), and other potential E3 ligases. In E3, NEDD8 loaded into UBE2M associates with RBX1 and defective in cullin neddylation 1 (DCUN1D1). NEDD8 loaded into UBE2F associates with RBX2, but the involvement of DCUN1D1 is unknown. Substrate neddylation displaces cullin-associated NEDD8-dissociated protein 1 (CAND1), which serves to regulate cullin-RING E3 ubiquitin ligases (CRL) assembly. NEDD8 is removed from the substrate via deneddylation, which involves the COP9 signalosome (CSN) complex and SENP8/DEN1. The Dictyostelium discoideum orthologs are displayed as red text beside the respective human protein. AMP, adenosine monophosphate; ATP, adenosine triphosphate; CAND1, cullin-associated NEDD8-dissociated protein 1; CSN, COP9 signalosome; CUL, cullin; E1, E1-NAE1 complex; E2, E2-conjugation complex; E3/CRL, E3-cullin-RING complex; NAE1, NEDD8 activating enzyme E1 subunit 1; NEDD8, neural precursor cell expressed developmentally downregulated protein 8; PPi, pyrophosphate; RBX, ring box; SENP8, sentrin-specific protease 8; UBA3, ubiquitin-activating enzyme 3; UBE, ubiquitin-conjugating enzyme; UCH, ubiquitin C-terminal hydrolase; and UCHL, ubiquitin C-terminal hydrolase isozyme.
Paper: The Cellular and Developmental Roles of Cullins, Neddylation, and the COP9 Signalosome in Dictyostelium discoideum. William D. Kim, et al. Front Physiol. 2022;13:827435. PMC9108976, F2
Pathway figure: Cellular and Developmental Roles of Cullins, Neddylation, and the COP9 Signalosome in Dictyostelium discoideum
